Curated chemical-gene interactions, Comparative Toxicogenomics Database
Organism: Xenopus laevis

Interactions in context:
- the compound inhibits the reaction [Triiodothyronine binds to THR protein] (PMID 15590892)
- the compound inhibits the reaction [Triiodothyronine results in increased expression of THR mRNA] (PMID 15590892)
- the compound inhibits the reaction [Triiodothyronine binds to TTR protein] (PMID 15590892)

Compound: 2-isopropylphenol (MeSH C091238)
